Automatic matches of the figure's words to Homo sapiens gene names (unchecked): GSTA4, MAOB, ADH6, ALDH3B1, GSTA3, FOSL1, HPGDS, FMO2, FMO1, PTGS2, MPO, PAK3, IL17F, IL12B, CFB, CXCL6, CD1E, LBP, TNF, CXCL3, IL18, IL6, PLA2G4F, MMP1, IL1A, CCR3, FGA, AZU1, IL13, IL4, NCR1, GP5, IL23A, INHBB, CXCL10, MAPK12, LIF, CCL17, MMP9

Caption: Pink triangle represents the pathway name, and circle represents the gene name, of which red circle represents the upregulated transcripts in infected tissues and blue circle represents the downregulated transcripts.
Paper: Transcriptomic landscape of hepatic lymph nodes, peripheral blood lymphocytes and spleen of swamp buffaloes infected with the tropical liver fluke Fasciola gigantica. Rui-Si Hu, et al. PLoS Negl Trop Dis. 2022 Mar;16(3):e0010286. PMC8942208, F3
Pathway figure: Differentially expressed components of four of interesting pathways involved in immune response and drug metabolism in F. gigantica-infected hLNs and pBLs
